(11Z,13E)-eicosadienoate (cpd25867) in ModelSEED biochemistry

formula C20H35O2, charge -1, mass 308.0; SMILES CCCCCC/C=C/C=C\CCCCCCCCCC(=O)[O-]; InChIKey UNFHLCKMPAPDAZ-GOJKSUSPSA-M

Synonyms: (11Z, 13E)-eicosa-11,13-dienoate; (11Z, 13E)-icosa-11,13-dienoate; (11Z,13E)-icosadienoate; cis-11-trans-13-eicosadienoate; cis-11-trans-13-eicosadienoic acid

MetaCyc CPD-9843

Formed in:
- H2O + NADP + eicosanal <=> NADPH + 6 H+ + (11Z,13E)-eicosadienoate (rxn36552, EC 1.2.1.5)
- H2O + NAD + eicosanal <=> NADH + 6 H+ + (11Z,13E)-eicosadienoate (rxn36553, EC 1.2.1.5)
Consumed in:
- NADPH + (11Z,13E)-eicosadienoate => H2O + NADP + 4 H+ + Abietal (rxn36597, EC 1.2.1.5)
- NADH + (11Z,13E)-eicosadienoate => H2O + NAD + 4 H+ + Abietal (rxn36598, EC 1.2.1.5)
- NADPH + (11Z,13E)-eicosadienoate => H2O + NADP + 4 H+ + levopimaradienal (rxn36605, EC 1.2.1.5)
- NADH + (11Z,13E)-eicosadienoate => H2O + NAD + 4 H+ + levopimaradienal (rxn36606, EC 1.2.1.5)
- NADPH + (11Z,13E)-eicosadienoate => H2O + NADP + 4 H+ + neoabietadienal (rxn36613, EC 1.2.1.5)
- NADH + (11Z,13E)-eicosadienoate => H2O + NAD + 4 H+ + neoabietadienal (rxn36614, EC 1.2.1.5)
- NADPH + (11Z,13E)-eicosadienoate => H2O + NADP + 4 H+ + Palustradienal (rxn36621, EC 1.2.1.5)
- NADH + (11Z,13E)-eicosadienoate => H2O + NAD + 4 H+ + Palustradienal (rxn36622, EC 1.2.1.5)
- NADPH + (11Z,13E)-eicosadienoate => H2O + NADP + 6 H+ + dehydroabietadienal (rxn36629, EC 1.2.1.5)
- NADH + (11Z,13E)-eicosadienoate => H2O + NAD + 6 H+ + dehydroabietadienal (rxn36630, EC 1.2.1.5)
- NADPH + (11Z,13E)-eicosadienoate => H2O + NADP + 4 H+ + Isopimaradienal (rxn36637, EC 1.2.1.5)
- NADH + (11Z,13E)-eicosadienoate => H2O + NAD + 4 H+ + Isopimaradienal (rxn36638, EC 1.2.1.5)